Compound: 3-Methoxy-4-hydroxyphenylethyleneglycol
KEGG compound C05594

Properties:
  Formula: C9H12O4
  Exact mass: 184.0736
  Mol weight: 184.19

Reactions:
  S-Adenosyl-L-methionine + 3,4-Dihydroxyphenylethyleneglycol <=> S-Adenosyl-L-homocysteine + 3-Methoxy-4-hydroxyphenylethyleneglycol (R04881, EC 2.1.1.6)

Pathways:
  Tyrosine metabolism (map00350)
  Metabolic pathways (map01100)

Cross-references:
  PubChem: 7918
  ChEBI: 1576
  J-GLOBAL: J227.869C
